WWOX
Organism: Homo sapiens
Identifier: Q9NZC7
Protein name: WW domain-containing oxidoreductase

Regulation collected from pathway and interaction resources:
- SRC (Proto-oncogene tyrosine-protein kinase Src) activates WWOX [HPRD, HPRD-phos, PhosphoSite, RLIMS-P, SIGNOR, Sparser, iPTMnet, phosphoELM; PMID 15070730, 12514174, 15664696, 16115915, 16288044, 18371080, 19366691, 25650666, 26120275, 27551439, 27845895, 31315632, 31752354, 32185845, 25441426, 30700826]
- ENTREP3 (Protein ENTREP3) acts on WWOX [HINT, IntAct, Lit-BM-17, REACH; PMID 15064722, 33961781, 26186194, 24899407]
- TNK2 (Activated CDC42 kinase 1) acts on WWOX [HPRD, PhosphoPoint, PhosphoSite, REACH, RLIMS-P, Sparser, dbPTM, iPTMnet; PMID 16288044, 20432460, 24520212, 33688485]
- MAPK8 (Mitogen-activated protein kinase 8) inhibits WWOX [BioGRID, HINT, HPRD, InnateDB, PhosphoPoint, SPIKE, Wang; PMID 18371080, 12514174, 15580310]
- Signalling regulators without a cited paper, each acts on WWOX: TGFBR1 [PhosphoPoint]
- AR (Androgen receptor) regulates transcription of WWOX [HTRIdb; PMID 20610535]
- E2F1 (Transcription factor E2F1) represses transcription of WWOX [PAZAR, TRRUST, DoRothEA confidence A; PMID 15044096]
- FOXP3 (Forkhead box protein P3) regulates transcription of WWOX [HTRIdb; PMID 20554955]
- hsa-miR-92a-3p targets the mRNA of WWOX [miRTarBase; PMID 31456594]
- Small molecules without a cited paper, each acts on WWOX: 216239, 60750 [CancerDrugsDB]
- Phosphorylation at Tyr33 by SRC [HPRD, KEA, PhosphoSite, RLIMS-P, SIGNOR, Sparser, phosphoELM; PMID 15070730, 25441426, 30700826]
- Phosphorylation at Tyr287 by TNK2 [PhosphoSite, REACH, RLIMS-P, Sparser, dbPTM; PMID 16288044, 20432460, 24520212, 33688485]
- Binding partners, no direction known: ARRDC3 [HINT, HuRI; PMID 33961781]; CPSF1 [DOMINO, SPIKE; PMID 16055720]; CPSF2 [DOMINO, SPIKE; PMID 16055720]; CPSF3 [DOMINO, SPIKE; PMID 16055720]; CPSF6 [DOMINO, HINT, HuRI, SPIKE; PMID 16055720]; CPSF7 [DOMINO, SPIKE; PMID 16055720]; DVL1 [SPIKE; PMID 19465938]; FIP1L1 [DOMINO, SPIKE; PMID 16055720]; LITAF [HINT, HuRI, IntAct, Lit-BM-17; PMID 15064722]; LMO3 [HuRI, IntAct; PMID 32296183, 32814053]; NUDT21 [DOMINO, SPIKE; PMID 16055720]; PABPC1 [DOMINO, SPIKE; PMID 16055720]; POLR2A [DOMINO, SPIKE; PMID 16055720]; POLR2B [DOMINO, SPIKE; PMID 16055720]; RPRD2 [DOMINO, SPIKE; PMID 16055720]; SF3A1 [DOMINO, SPIKE; PMID 16055720]; SF3B1 [DOMINO, SPIKE; PMID 16055720]; SF3B3 [DOMINO, SPIKE; PMID 16055720]; SFPQ [DOMINO, SPIKE; PMID 16055720]; SYMPK [DOMINO, SPIKE; PMID 16055720]; TCERG1 [DOMINO, SPIKE; PMID 16055720]; TP53 [BioGRID, HINT, HPRD, Lit-BM-17, SPIKE; PMID 31315632, 11058590, 15580310, 16219768, 12514174, 14965474, 16713569]; VOPP1 [HINT, IntAct; PMID 30285739, 33961781]; WBP1 [HINT, IntAct, Lit-BM-17; PMID 15064722, 33961781, 26186194]; WBP2 [DOMINO, SPIKE; PMID 16055720]; WDR33 [DOMINO, SPIKE; PMID 16055720]; WIPF2 [DOMINO, SPIKE; PMID 16055720]

Intercellular roles and location: intracellular
SignaLink pathways: TGF